Glycan: Lc4Cer
KEGG glycan G00037
Also called: (Gal)2 (Glc)1 (GlcNAc)1 (Cer)1

Properties:
Mass: 689.6 (Cer)
Composition: (Gal)2 (Glc)1 (GlcNAc)1 (Cer)1

Pathways:
Glycosphingolipid biosynthesis - lacto and neolacto series (map00601)
Metabolic pathways (map01100)

Modules:
Glycosphingolipid biosynthesis, lacto-series, LacCer => Lc4Cer (M00070)

Networks:
Blood group carbohydrate antigen biosynthesis (nt06035)

Classification:
Lipids > SP  Sphingolipids > SP05 Neutral glycosphingolipids > SP0504 Galbeta1-3GlcNAcbeta1-3Galbeta1-4Glc- (Lacto series)

Comment:
Same as: C04910

References:
Henry S et al. Structural and immunochemical identification of Le(a), Le(b), H type 1, and related glycolipids in small intestinal mucosa of a group O Le(a-b-) nonsecretor. Glycoconj J 14:209-23 (1997) PMID:9111138
Holmes EH et al. Synthesis of type 1 and 2 lacto series glycolipid antigens in human colonic adenocarcinoma and derived cell lines is due to activation of a normally unexpressed beta 1----3N-acetylglucosaminyltransferase. J Biol Chem 262:15649-58 (1987) PMID:2960671
